Complex: Exon junction complex (EIF4A3, MLN51, UPF3B, MAGOH, Y14)
Organism: Homo sapiens
Source: CORUM
Cell line: HeLa cells
Purification: anti tag coimmunoprecipitation; western blot
Reference: PMID 16209946
Different EJC proteins serve as entry points for the formation of distinguishable NMD-activating mRNPs. Specifically, Y14, MAGOH, and eIF4A3 can activate NMD in an UPF2-independent manner, whereas RNPS1-induced NMD requires UPF2 (PMID: 16209946).
Functions: RNA binding; nucleus; cytoplasm; regulation of translation; regulation of mRNA stability; RNA transport; RNA transmembrane transporter activity; nuclear transport

Subunits (5):
- CASC3 (CASC3 exon junction complex subunit): Protein CASC3
- EIF4A3 (eukaryotic translation initiation factor 4A3): Eukaryotic initiation factor 4A-III
- MAGOH (mago homolog, exon junction complex subunit): Protein mago nashi homolog
- RBM8A (RNA binding motif protein 8A): RNA-binding protein 8A
- UPF3B (UPF3B regulator of nonsense mediated mRNA decay): Regulator of nonsense transcripts 3B
